tyrosine-protein kinase receptor torso
KEGG ortholog K12378
Symbol: TOR
EC: 2.7.10.1

Pathways
* MAPK signaling pathway - fly (map04013)

Functional classification
* Enzymes > 2. Transferases > 2.7  Transferring phosphorus-containing groups > 2.7.10  Protein-tyrosine kinases > 2.7.10.1  receptor protein-tyrosine kinase

Genes in model organisms
* Drosophila melanogaster (fruit fly): tor

Cross-references
* GO: 0004714

References
* Sprenger F et al. The Drosophila gene torso encodes a putative receptor tyrosine kinase. Nature 338:478-83 (1989) PMID:2927509
* Sprenger F et al. Biochemical analysis of torso and D-raf during Drosophila embryogenesis: implications for terminal signal transduction. Mol Cell Biol 13:1163-72 (1993) PMID:8423783
